# Enterobacteria phage tip attachment protein J
KEGG ortholog K26977
Symbol: J

## Pathways
- Virion - Bacteriophage lambda (map03258)

## Functional classification
- KEGG Orthology (KO) > Brite Hierarchies > Viral protein families > Viral proteins
- Viral proteins > dsDNA viruses (phages) > Escherichia phage

## References
- Roessner CA and Ihler GM. Proteinase sensitivity of bacteriophage lambda tail proteins gpJ and pH in complexes with the lambda receptor. J Bacteriol 157:165-70 (1984) PMID:6228546
